ITIM-bearing CTLRs within the Dectin-1 cluster
C-Type Lectin-Like Receptors of the Dectin-1 Cluster: Ligands and Signaling Pathways. Anthony Plato, et al. Int Rev Immunol. 2013 Apr;32(2):134-156. PMC3634610, Figure 4

ITIM-bearing CTLRs within the Dectin-1 cluster. The ITIM motif within MICL and MAH is known to interact with SHP-1 and SHP-2; however, pathways downstream of these phosphatases are only partially known. MICL is known to inhibit cytokine transcription instigated by other receptors as a method of control. On the other hand, there is evidence to suggest that MICL induces activatory pathways through MAPK, which is somewhat contradictory to the known functions of its motif. Downstream signaling of MAH is largely unknown. Dashed arrows represent a pathway that has yet to be fully defined.

Candidate Homo sapiens genes, from OCR of the figure and alias matching: MAPK14, IFNG, MAPK13, MAPK11, MAPK3, IRF6, MAPK9, MAPK10, CLEC12A, MAPK12, MAPK1, PTPN11, MAPK8, PTPN6
